Liquiritigenin
KEGG compound C09762
Also called: 4',7-Dihydroxyflavanone

[Properties]
* Formula: C15H12O4
* Exact mass: 256.0736
* Mol weight: 256.25

[Reactions]
* Liquiritigenin <=> Daidzein (R06554)
* Isoliquiritigenin <=> Liquiritigenin (R06556, EC 5.5.1.6)
* Liquiritigenin + [Reduced NADPH---hemoprotein reductase] + Oxygen <=> Licodione + [Oxidized NADPH---hemoprotein reductase] + H2O (R07198, EC 1.14.14.162)
* Liquiritigenin + NADPH + H+ + Oxygen <=> 6,7,4'-Trihydroxyflavanone + NADP+ + H2O (R07711, EC 1.14.13.-)
* Liquiritigenin + 2-Oxoglutarate + Oxygen <=> 7,4'-Dihydroxyflavone + Succinate + CO2 + H2O (R07712, EC 1.14.20.5)
* Liquiritigenin + Oxygen + [Reduced NADPH---hemoprotein reductase] <=> 2,7,4'-Trihydroxyisoflavanone + H2O + [Oxidized NADPH---hemoprotein reductase] (R07777, EC 1.14.14.87)
* Liquiritigenin + 2-Oxoglutarate + Oxygen <=> Garbanzol + Succinate + CO2 (R07996, EC 1.14.11.9)
* Liquiritigenin + [Reduced NADPH---hemoprotein reductase] + Oxygen <=> Butin + [Oxidized NADPH---hemoprotein reductase] + H2O (R08002, EC 1.14.14.82)
* Liquiritigenin + [Reduced NADPH---hemoprotein reductase] + Oxygen <=> 7,4'-Dihydroxyflavone + [Oxidized NADPH---hemoprotein reductase] + 2 H2O (R12277, EC 1.14.19.76)

[Pathways]
* Flavonoid biosynthesis (map00941)
* Isoflavonoid biosynthesis (map00943)
* Biosynthesis of phenylpropanoids (map01061)
* Metabolic pathways (map01100)
* Biosynthesis of secondary metabolites (map01110)

[Modules]
* Flavanone biosynthesis, p-coumaroyl-CoA => liquiritigenin (M00940)
* Isoflavone biosynthesis, liquiritigenin/naringenin => daidzein/genistein (M00941)

[Classification]
* Lipids > PK  Polyketides > PK12 Flavonoids > PK1214 Flavanones
* Phytochemical compounds > Flavonoids > Flavonoids > Flavanones
* Secondary metabolites in pathway maps [br08011.html] > Biosynthetic pathways and modules of secondary metabolites

[Cross-references]
* CAS: 578-86-9
* PubChem: 11950
* LIPIDMAPS: LMPK12140061
* KNApSAcK: C00000977
* PDB-CCD: DFV[PDBj]
* NIKKAJI: J22.604A
